myristoyllysophosphatidylcholine
Homo sapiens, Comparative Toxicogenomics Database, MeSH C035255

Effects on cell and tissue processes:
- [sodium arsenite affects lipid metabolic process] which results in increased abundance of myristoyllysophosphatidylcholine, in Hep G2 Cells (PMID 38734222)
